L-threonine biosynthesis in Staphylococcus aureus (strain NCTC 8325 / PS 47)

Class: Amino-acid biosynthesis

Sub-pathway: L-threonine from L-aspartate
Step 4 of 5: Homoserine kinase, gene thrB (SAOUHSC_01322), UniProt Q2FYV2, EC 2.7.1.39
  L-homoserine + ATP = O-phospho-L-homoserine + ADP + H(+) [RHEA:13985]
  Location: Cytoplasm
  Evidence for the pathway: by sequence model
